Curated chemical-gene interactions, Comparative Toxicogenomics Database
Organism: Danio rerio

The compound results in increased expression of mRNA:
- cyp1a (PMID 11337868)

Compound: 1,2,3,7,8-pentachlorodibenzo-p-dioxin (MeSH C051452)
